Transport systems of one family in the Transporter Classification Database (Holins).

Putative holin
  Example: Putative holin of Nocardia cyriacigeorgica [Actinobacteria]
  Protein: H6R4F8 - Uncharacterized protein - Nocardia cyriacigeorgica (strain GUH-2) - 2 TMS

Putative holin
  Example: Putative holin of Saccharomonospora viridis [Actinobacteria]
  Protein: C7MZS5 - Putative uncharacterized protein - Saccharomonospora viridis (strain ATCC 15386 / DSM 43017 / JCM 3036 / NBRC 12207 / P101) - 2 TMS

Putative holin (DUF1469 family)
  Example: Putative holin of Gordonia otitidis [Actinobacteria]
  Protein: H5TII5 - Putative uncharacterized protein - Gordonia otitidis NBRC 100426 - 2 TMS

Putative holin
  Example: Putative holin of Intrasporangium calvum [Actinobacteria]
  Protein: E6S8S0 - Putative uncharacterized protein - Intrasporangium calvum (strain ATCC 23552 / DSM 43043 / JCM 3097 / NBRC 12989 / 7 KIP) - 2 TMS

Uncharacterized protein of 170 aas and 2 TMSs
  Example: UP of Saccharopolyspora erythraea [Actinobacteria]
  Protein: A4F6L0 - Uncharacterized protein - Saccharopolyspora erythraea (strain NRRL 23338) - 2 TMS

Uncharacterized protein of 156 aas and 2 TMSs
  Example: UP of Stackebrandtia nassauensis [Actinobacteria]
  Protein: D3Q167 - Uncharacterized protein - Stackebrandtia nassauensis (strain DSM 44728 / NRRL B-16338 / NBRC 102104 / LLR-40K-21) - 2 TMS

Uncharacterized protein of 133 aas and 2 TMSs
  Example: UP of Rhodobacter sphaeroides [Proteobacteria]
  Protein: A4WTR8 - Uncharacterized protein - Rhodobacter sphaeroides (strain ATCC 17025 / ATH 2.4.3) - 2 TMS

DUF1469 protein of 307 aas and 2 TMSs. The DUF1469 domain is residues 30 - 150 where the two TMSs are.
  Example: DUF1469 domain protein of Micrococcus luteus (Micrococcus lysodeikticus) [Actinobacteria]
  Protein: C5C9P9 - Uncharacterized protein - Micrococcus luteus (strain ATCC 4698 / DSM 20030 / JCM 1464 / NBRC 3333 / NCIMB 9278 / NCTC 2665 / VKM Ac-2230) - 2 TMS

Uncharacterized protein of 199 aas and 2 TMSs
  Example: UP of Deinococcus maricopensis [Deinococcus/Thermus]
  Protein: E8UAN0 - Uncharacterized protein - Deinococcus maricopensis (strain DSM 21211 / LMG 22137 / NRRL B-23946 / LB-34) - 2 TMS

Uncharacterized protein of 126 aas and 2 TMSs
  Example: UP of Novosphingobium pentaromativorans [Proteobacteria]
  Protein: G6E6Q7 - Uncharacterized protein - Novosphingobium pentaromativorans US6-1 - 2 TMS

Uncharacterized protein of 134 aas and 2 TMSs.
  Example: Archaea Euryarchaeota UP of Methanocella arvoryzae
  Protein: WP_048199230.1 - hypothetical protein - Methanocella arvoryzae - 2 TMS

Uncharacterized protein of 123 aas and 2 TMSs.
  Example: Archaea Euryarchaeota UP of Methanomicrobiales archaeon
  Protein: PKL70857.1 - hypothetical protein CVV30_05815 - Methanomicrobiales archaeon HGW-Methanomicrobiales-1 - 2 TMS

Phage holin family protein of 149 aas and 2 TM
  Example: Bacteria Actinobacteria Holin of Microlunatus phosphovorus
  Protein: WP_013865829.1 - phage holin family protein - Microlunatus phosphovorus - 2 TMS

Phage holin family protein of 150 aas and 2 TM
  Example: Bacteria Chloroflexi Holin of Chloroflexi bacterium
  Protein: TME70376.1 - phage holin family protein - Chloroflexi bacterium - 2 TMS

Phage holin family protein of 138 aas and 2 TMSs (Nabhani et al. 2021).
  Example: Bacteria Proteobacteria Holin of Rhizobium phaseoli Palo, a T7-like podophage of Rhizobium phaseoli
  Substrates: ion, protein
  Protein: WP_097602825.1 - phage holin family protein - Rhizobium phaseoli - 2 TMS

Substrates: protein polypeptide chain
  Protein: WP_056350700.1

Substrates: protein polypeptide chain
  Protein: PKQ19637.1

Substrates: protein polypeptide chain
  Protein: ELP35455.1

YqjE (DUF1469) of 134 aas and 2 TMSs.
  Example: YqjE of E coli [Proteobacteria]
  Protein: yqjE (P64585) - Inner membrane protein YqjE - Escherichia coli (strain K12) - 2 TMS - Cell inner membrane / Multi-pass membrane protein

Uncharacterized protein of 127 aas and 2 TMSs.
  Example: UP of Gallionella capsiferriformans (Gallionella ferruginea capsiferriformans) [Proteobacteria]
  Protein: D9SIQ2 - Uncharacterized protein - Gallionella capsiferriformans (strain ES-2) - 2 TMS

Uncharacterized protein of 119 aas and 2 TMSs
  Example: UP of Oxalobacter formigenes [Proteobacteria]
  Protein: C3XCA4 - Uncharacterized protein - Oxalobacter formigenes OXCC13 - 2 TMS

Uncharacterized protein of 131 aas and 2 TMSs
  Example: UP of Thiomonas intermedia (Thiobacillus intermedius) [Proteobacteria]
  Protein: D5X5E3 - Uncharacterized protein - Thiomonas intermedia (strain K12) - 2 TMS

Phage holin family protein of 129 aas and 2 TMSs.
  Example: Bacteria Proteobacteria Holin of Desulfovibrio sp. X2
  Substrates: ion, protein
  Protein: WP_020881123.1 - phage holin family protein - Desulfovibrio sp. X2 - 2 TMS

Substrates: protein polypeptide chain
  Protein: WP_313753726.1

Uncharacterized DUF1469 protein of 128 aas and 2 TMSs.
  Example: UP of Prochlorococcus marinus [Cyanobacteria]
  Protein: Q7V5I0 - Uncharacterized protein - Prochlorococcus marinus (strain MIT 9313) - 2 TMS

Substrates: protein polypeptide chain
  Protein: WP_197210925.1

Uncharacterized protein of 125 aas and 2 TMSs
  Example: UP of Porphyromonas gingivalis [Bacteroidetes]
  Protein: F5X863 - Uncharacterized protein - Porphyromonas gingivalis (strain TDC60) - 2 TMS

Uncharacterized protein of 116 aas and 2 TMSs
  Example: UP of Prevotella marshii [Bacteroidetes]
  Protein: E0NRR4 - Uncharacterized protein - Prevotella marshii DSM 16973 - 2 TMS

Uncharacterized protein of 113 aas and 2 TMSs
  Example: UP of Belliella baltica [Bacteroidetes]
  Protein: I3Z377 - Uncharacterized protein - Belliella baltica (strain DSM 15883 / CIP 108006 / LMG 21964 / BA134) - 2 TMS

Substrates: protein polypeptide chain
  Protein: PKP36087.1

Substrates: protein polypeptide chain
  Protein: WP_091257426.1

Substrates: protein polypeptide chain
  Protein: UCE01629.1

Substrates: protein polypeptide chain
  Protein: HZL83753.1

This is The Putative Actinobacterial Holin-X (Hol-X) Family (TC 1.E.34).